MNXR133513: chondroitin B lyase

Reaction: 4,5-unsaturated dermatan sulfate disaccharides = Dermatan sulfate
Not balanced or not checked.
Compounds:
- 4,5-unsaturated dermatan sulfate disaccharides (MNXM166289; sabiorkM:22946)
- Dermatan sulfate (MNXM737215; sabiorkM:5087), C28H42N2O31S3*2, charge 0, SMILES [*]OC1C(C(=O)O)OC(OC2C(NC(C)=O)C(OC3C(C(=O)O)OC(OC4C(O)C(COS(=O)(=O)O)OC([*])C4NC(C)=O)C(O)C3O)OC(CO)C2OS(=O)(=O)O)C(OS(=O)(=O)O)C1O
EC numbers: 4.2.2.19 (chondroitin B lyase)

The same reaction in each source database:
- SABIO-RK 7841: Dermatan sulfate = 4,5-unsaturated dermatan sulfate disaccharides
